# MPPA
Type: synthetic organic

Targets:
epoxide hydrolase 2 [Ephx2] (inhibitor, inhibition; pIC50 6.8; rat; PMID 29614224)
epoxide hydrolase 2 [EPHX2] (inhibitor, inhibition; pIC50 8.7; human; PMID 29614224)